CAPN12: pathway-derived functional interactions
Reactome functional interaction network. Organism: Homo sapiens.

- CAPN12 acts on [catalysis] HTT.